Curated chemical-gene interactions, Comparative Toxicogenomics Database
Organism: Homo sapiens

Interactions in context:
- the compound inhibits the reaction [Ethanol results in decreased phosphorylation of ACACA protein] (PMID 29940154)
- the compound inhibits the reaction [Ethanol results in decreased expression of CPT1A mRNA] (PMID 29940154)
- the compound inhibits the reaction [Ethanol results in decreased phosphorylation of FOXO1 protein] (PMID 29940154)
- the compound inhibits the reaction [Ethanol results in increased phosphorylation of MAPK1 protein] (PMID 29940154)
- the compound inhibits the reaction [Ethanol results in increased phosphorylation of MAPK3 protein] (PMID 29940154)
- the compound inhibits the reaction [Ethanol results in decreased expression of PPARA mRNA] (PMID 29940154)
- the compound inhibits the reaction [Ethanol results in decreased expression of SIRT1 mRNA] (PMID 29940154)

Effects on cell and tissue processes:
- the compound inhibits the reaction [Ethanol results in increased cholesterol biosynthetic process], in Hepatocytes, Cell Line (PMID 29940154)
- the compound inhibits the reaction [Ethanol results in increased triglyceride biosynthetic process], in Hepatocytes, Cell Line (PMID 29940154)

Compound: 3-(3,4-dimethoxyphenyl)propenoic acid (MeSH C065784)
